The Staphylococcus phage P68 Putative Holin (P68 Hol) Family (TC 1.E.38)

Transporter Classification Database family. Class 1: Channels/Pores; subclass 1.E: Holins.

The P68 Hol family consists of a single putative holin of 92 aas and 2 TMSs (Catalão et al. 2012).